Organism: Homo sapiens
Source: CollecTRI2
Regulator class: other regulator or complex
Content: signed links from curated resources and from text mining of abstracts (ExTRI2); counts in brackets are statements of an increase or a decrease

Activated targets (6):
- ATF3 (activating transcription factor 3): GOA; PMID 14729979
- ATF4 (activating transcription factor 4): GOA; PMID 22915762
- DDIT3 (DNA damage inducible transcript 3): GOA; PMID 14729979
- FGF2 (fibroblast growth factor 2): GOA
- HSPA5 (heat shock protein family A (Hsp70) member 5): GOA
- IL6 (interleukin 6): GOA

Regulator: EIF2AK3 (eukaryotic translation initiation factor 2 alpha kinase 3)
